MSH3: pathway-derived functional interactions
Reactome functional interaction network. Organism: Homo sapiens.

MSH3 acts on [catalysis, shared input] RPA1, RPA2, RPA3.
MSH3 is functionally linked, without direction, to [same complex, shared input] EXO1, MLH1, MSH2, PCNA, PMS2.